A drug

Properties
* Formula: C31H48O2S2
* Exact mass: 516.3096
* Mol weight: 516.85

Efficacy
* Antihyperlipidemic, Cholesterol catabolism enhancer

Class
* Hypolipidemic agent
* DG01946  Hypolipidemic agent

Name of this drug: Probucol (JP18/USP/INN)
KEGG drug D00476
Also called: Lorelco (TN)

Classification
* Anatomical Therapeutic Chemical (ATC) classification > C CARDIOVASCULAR SYSTEM > C10 LIPID MODIFYING AGENTS > C10A LIPID MODIFYING AGENTS, PLAIN > C10AX Other lipid modifying agents > C10AX02 Probucol
* Therapeutic category of drugs in Japan > 2  Agents affecting individual organs > 21  Cardiovascular agents > 218  Hyperlipidemia agents > 2189  Others
* Drug groups > Hypolipidemic agent > DG01946  Hypolipidemic agent
* Drug classes > Cardiovascular agent > DG01946  Hypolipidemic agent
* Drugs listed in the Japanese Pharmacopoeia > Chemicals

Comment
* Same as: C07373
* Therapeutic category: 2189
* ATC code: C10AX02
* Product: D00476<JP>

Cross-references
* CAS: 23288-49-5
* PubChem: 7847542
* ChEBI: 8427
* LigandBox: D00476
* NIKKAJI: J20.410B
